MAFF (v-maf musculoaponeurotic fibrosarcoma oncogene homolog F (avian))
Signalling relations curated in SPIKE. Organism: Homo sapiens.

Member of: MAF (family); SMAFs (family)
Interacts with: PSAP (IP) [PMID 16169070, 16713569]; NFE2L2 [PMID 12490281]